# CA12
Organism: Homo sapiens

Complexes listed under this subunit:
1. CA12 x2 [PDB; PDB:5msa, PDB:9f2n, PDB:4kp5, PDB:6r71, PDB:6r6y, PDB:6g5l, PDB:6qn0, PDB:9fn8]